Curated chemical-gene interactions, Comparative Toxicogenomics Database
Organism: Homo sapiens

Interactions in context:
- the compound inhibits the reaction [Lipopolysaccharides results in increased expression of PTGS2 protein] (PMID 21911040)

Compound: (4-(5-(4-fluorophenyl)-2-methylsulfanyl-3H-imidazol-4-yl)pyridin-2-yl)-(1-phenylethyl)amine (MeSH C522498)
